mesencephalic astrocyte-derived neurotrophic factor
KEGG ortholog K22556
Symbol: MANF, ARMET

Diseases:
- Developmental delay with neuropsychiatric disorders (H02685)

Functional classification:
- KEGG Orthology (KO) > Brite Hierarchies > Protein families: genetic information processing > Membrane trafficking
- Membrane trafficking > Endoplasmic reticulum (ER) - Golgi transport > Others > Others

Genes in model organisms:
- Homo sapiens (human): MANF
- Mus musculus (house mouse): Manf
- Drosophila melanogaster (fruit fly): Manf
- Caenorhabditis elegans (nematode): manf-1
- Rattus norvegicus (rat): Manf
- Danio rerio (zebrafish): cdnf, manf

References:
- Apostolou A et al. Armet, a UPR-upregulated protein, inhibits cell proliferation and ER stress-induced cell death. Exp Cell Res 314:2454-67 (2008) doi:10.1016/j.yexcr.2008.05.001
